Presynaptic phase of homologous DNA pairing and strand exchange
Signed pathway graph from Reactome. Organism: Homo sapiens.
Genes (3): BRCA2, RAD51, RAD52

- RAD52:DNA double-strand break is a complex of RAD52
- RAD52:RPA complex is a complex of RAD52, RPA heterotrimer
- heptameric RAD52 complex associated with ssDNA is a complex of RAD52, RPA-coated 3'-ends of DNA double strand break
- RAD51:BRCA2 complex is a complex of RAD51, UniProt:P51587 BRCA2